Aminolevulinic Acid
Homo sapiens, Comparative Toxicogenomics Database, MeSH D000622

Aminolevulinic Acid analog results in increased activity of protein:
- CASP3 (PMID 11281435)
- CASP8 (PMID 21138480)
- CASP9 (PMID 17245620)

Aminolevulinic Acid affects the expression of mRNA:
- MMP1, MMP3 (PMID 12542540)

Aminolevulinic Acid affects the expression of protein:
- MMP1, MMP3 (PMID 12542540)

Aminolevulinic Acid analog results in increased expression of mRNA:
- BAX (PMID 20676910)

Aminolevulinic Acid analog results in decreased expression of mRNA:
- BCL2 (PMID 20676910)

Aminolevulinic Acid analog results in increased phosphorylation of protein:
- FADD (PMID 21138480)

Aminolevulinic Acid analog results in increased cleavage of protein:
- PARP1 (PMID 21138480)

Aminolevulinic Acid analog affects the localization of protein:
- RELA (PMID 21138480)

Aminolevulinic Acid analog results in increased expression of:
- TP53 (PMID 17311614)

Interactions in context:
- ALAD gene SNP affects the reaction [ALAD protein results in increased metabolism of Aminolevulinic Acid] (PMID 30025905, 30025905)
- ALAD protein results in increased metabolism of Aminolevulinic Acid (PMID 30025905, 8687997)
- pyrazolanthrone inhibits the reaction [Aminolevulinic Acid analog results in increased activity of CASP8 protein] (PMID 21138480)
- pyrazolanthrone inhibits the reaction [Aminolevulinic Acid analog results in increased activity of CASP9 protein] (PMID 21138480)
- 3-(4-methylphenylsulfonyl)-2-propenenitrile inhibits the reaction [Aminolevulinic Acid analog results in increased phosphorylation of FADD protein] (PMID 21138480)
- FADD mutant form inhibits the reaction [Aminolevulinic Acid analog results in increased cleavage of PARP1 protein] (PMID 21138480)
- pyrazolanthrone inhibits the reaction [Aminolevulinic Acid analog results in increased phosphorylation of FADD protein] (PMID 21138480)
- Sodium Azide inhibits the reaction [Aminolevulinic Acid affects the expression of MMP1 protein] (PMID 12542540)
- Sodium Azide inhibits the reaction [Aminolevulinic Acid affects the expression of MMP3 protein] (PMID 12542540)

Effects on cell and tissue processes:
- [sodium arsenite affects amino acid metabolic process] which results in decreased abundance of Aminolevulinic Acid, in Hep G2 Cells (PMID 38734222)
- Aminolevulinic Acid analog results in increased apoptotic DNA fragmentation, in Jurkat Cells (PMID 11281435)
- 3-(4-methylphenylsulfonyl)-2-propenenitrile inhibits the reaction [Aminolevulinic Acid analog results in increased apoptotic process], in Mouth, Cell Line, Tumor (PMID 21138480)
- Aminolevulinic Acid analog results in increased apoptotic process, in Jurkat Cells (PMID 11281435)
- Aminolevulinic Acid analog results in increased apoptotic process, in Dermis (PMID 12164928)
- Aminolevulinic Acid analog results in increased apoptotic process, in Breast, Cell Line, Tumor (PMID 15117202)
- Aminolevulinic Acid analog results in increased apoptotic process, in Neuroglia, Cell Line, Tumor (PMID 17245620)
- Aminolevulinic Acid analog results in increased apoptotic process, in Hep G2 Cells (PMID 17311614)
- Aminolevulinic Acid analog results in increased apoptotic process, in Mouth, Cell Line, Tumor (PMID 21138480)
- Aminolevulinic Acid analog results in increased apoptotic process, in Esophagus, Cell Line, Tumor (PMID 20676910)
- Aminolevulinic Acid results in increased apoptotic process, in Dermis (PMID 12164928)
- benzyloxycarbonyl-isoleucyl-glutamyl-threonyl-aspartic acid fluoromethyl ketone inhibits the reaction [Aminolevulinic Acid analog results in increased apoptotic process], in Mouth, Cell Line, Tumor (PMID 21138480)
- benzyloxycarbonyl-isoleucyl-glutamyl-threonyl-aspartic acid fluoromethyl ketone promotes the reaction [benzyloxycarbonyl-leucyl-glutamyl-histidyl-aspartic acid fluoromethyl ketone inhibits the reaction [Aminolevulinic Acid analog results in increased apoptotic process]], in Mouth, Cell Line, Tumor (PMID 21138480)
- benzyloxycarbonyl-leucyl-glutamyl-histidyl-aspartic acid fluoromethyl ketone inhibits the reaction [Aminolevulinic Acid analog results in increased apoptotic process], in Mouth, Cell Line, Tumor (PMID 21138480)
- benzyloxycarbonyl-leucyl-glutamyl-histidyl-aspartic acid fluoromethyl ketone promotes the reaction [benzyloxycarbonyl-isoleucyl-glutamyl-threonyl-aspartic acid fluoromethyl ketone inhibits the reaction [Aminolevulinic Acid analog results in increased apoptotic process]], in Mouth, Cell Line, Tumor (PMID 21138480)
- pyrazolanthrone inhibits the reaction [Aminolevulinic Acid analog results in increased apoptotic process], in Mouth, Cell Line, Tumor (PMID 21138480)
- Aminolevulinic Acid analog results in decreased cell cycle, in Esophagus, Cell Line, Tumor (PMID 20676910)
- alpha-Tocopherol inhibits the reaction [Aminolevulinic Acid analog results in increased cell death], in Lung, Cell Line, Tumor (PMID 15803209)
- alpha-Tocopherol inhibits the reaction [Arachidonic Acid promotes the reaction [Aminolevulinic Acid analog results in increased cell death]], in Lung, Cell Line, Tumor (PMID 15803209)
- alpha-Tocopherol inhibits the reaction [Docosahexaenoic Acids promotes the reaction [Aminolevulinic Acid analog results in increased cell death]], in Lung, Cell Line, Tumor (PMID 15803209)
- Aminolevulinic Acid analog results in increased cell death, in HT29 Cells (PMID 9328146)
- Aminolevulinic Acid analog results in increased cell death, in Colon, Cell Line, Tumor (PMID 15803209)
- Aminolevulinic Acid analog results in increased cell death, in Lung, Cell Line, Tumor (PMID 15803209)
- Aminolevulinic Acid analog results in increased cell death, in Neuroglia, Cell Line, Tumor (PMID 15803209)
- [Aminolevulinic Acid co-treated with Tretinoin] results in increased cell death, in Lung, Cell Line, Tumor (PMID 26498558)
- Arachidonic Acid promotes the reaction [Aminolevulinic Acid analog results in increased cell death], in Lung, Cell Line, Tumor (PMID 15803209)
- Arachidonic Acid promotes the reaction [Aminolevulinic Acid analog results in increased cell death], in Neuroglia, Cell Line, Tumor (PMID 15803209)
- Docosahexaenoic Acids promotes the reaction [Aminolevulinic Acid analog results in increased cell death], in Lung, Cell Line, Tumor (PMID 15803209)
- Docosahexaenoic Acids promotes the reaction [Aminolevulinic Acid analog results in increased cell death], in Neuroglia, Cell Line, Tumor (PMID 15803209)
- Hematoporphyrins analog promotes the reaction [Aminolevulinic Acid analog results in increased cell death], in HT29 Cells (PMID 9328146)
- Aminolevulinic Acid analog results in decreased cell population proliferation, in Esophagus, Cell Line, Tumor (PMID 20676910)
- Aminolevulinic Acid analog results in decreased cell population proliferation (PMID 20676910)
- alpha-Tocopherol inhibits the reaction [[Aminolevulinic Acid analog co-treated with Arachidonic Acid] results in increased membrane lipid catabolic process], in Lung, Cell Line, Tumor (PMID 15803209)
- alpha-Tocopherol inhibits the reaction [[Aminolevulinic Acid analog co-treated with Arachidonic Acid] results in increased membrane lipid catabolic process], in Colon, Cell Line, Tumor (PMID 15803209)
- alpha-Tocopherol inhibits the reaction [[Aminolevulinic Acid analog co-treated with Docosahexaenoic Acids] results in increased membrane lipid catabolic process], in Lung, Cell Line, Tumor (PMID 15803209)
- alpha-Tocopherol inhibits the reaction [[Aminolevulinic Acid analog co-treated with Docosahexaenoic Acids] results in increased membrane lipid catabolic process], in Colon, Cell Line, Tumor (PMID 15803209)
- alpha-Tocopherol inhibits the reaction [Aminolevulinic Acid analog results in increased membrane lipid catabolic process], in Neuroglia, Cell Line, Tumor (PMID 15803209)
- alpha-Tocopherol inhibits the reaction [Aminolevulinic Acid analog results in increased membrane lipid catabolic process], in Colon, Cell Line, Tumor (PMID 15803209)
- alpha-Tocopherol inhibits the reaction [Arachidonic Acid promotes the reaction [Aminolevulinic Acid analog results in increased membrane lipid catabolic process]], in Colon, Cell Line, Tumor (PMID 15803209)
- alpha-Tocopherol inhibits the reaction [Arachidonic Acid promotes the reaction [Aminolevulinic Acid analog results in increased membrane lipid catabolic process]], in Neuroglia, Cell Line, Tumor (PMID 15803209)
- alpha-Tocopherol inhibits the reaction [Docosahexaenoic Acids promotes the reaction [Aminolevulinic Acid analog results in increased membrane lipid catabolic process]], in Colon, Cell Line, Tumor (PMID 15803209)
- alpha-Tocopherol inhibits the reaction [Docosahexaenoic Acids promotes the reaction [Aminolevulinic Acid analog results in increased membrane lipid catabolic process]], in Neuroglia, Cell Line, Tumor (PMID 15803209)
- [Aminolevulinic Acid analog co-treated with Arachidonic Acid] results in increased membrane lipid catabolic process, in Colon, Cell Line, Tumor (PMID 15803209)
- [Aminolevulinic Acid analog co-treated with Arachidonic Acid] results in increased membrane lipid catabolic process, in Lung, Cell Line, Tumor (PMID 15803209)
- [Aminolevulinic Acid analog co-treated with Docosahexaenoic Acids] results in increased membrane lipid catabolic process, in Colon, Cell Line, Tumor (PMID 15803209)
- [Aminolevulinic Acid analog co-treated with Docosahexaenoic Acids] results in increased membrane lipid catabolic process, in Lung, Cell Line, Tumor (PMID 15803209)
- Aminolevulinic Acid analog results in increased membrane lipid catabolic process, in Neuroglia, Cell Line, Tumor (PMID 15803209)
- Aminolevulinic Acid analog results in increased membrane lipid catabolic process, in Colon, Cell Line, Tumor (PMID 15803209)
- Arachidonic Acid promotes the reaction [Aminolevulinic Acid analog results in increased membrane lipid catabolic process], in Colon, Cell Line, Tumor (PMID 15803209)
- Arachidonic Acid promotes the reaction [Aminolevulinic Acid analog results in increased membrane lipid catabolic process], in Neuroglia, Cell Line, Tumor (PMID 15803209)
- Docosahexaenoic Acids promotes the reaction [Aminolevulinic Acid analog results in increased membrane lipid catabolic process], in Colon, Cell Line, Tumor (PMID 15803209)
- Docosahexaenoic Acids promotes the reaction [Aminolevulinic Acid analog results in increased membrane lipid catabolic process], in Neuroglia, Cell Line, Tumor (PMID 15803209)
- Aminolevulinic Acid analog results in decreased regulation of mitochondrial membrane potential, in Neuroglia, Cell Line, Tumor (PMID 17245620)
